A KEGG ortholog group

## Reactions catalysed
  Formate + NAD+ <=> H+ + CO2 + NADH (R00519)

## Pathways
  Glyoxylate and dicarboxylate metabolism (map00630)
  Methane metabolism (map00680)
  Metabolic pathways (map01100)
  Microbial metabolism in diverse environments (map01120)
  Carbon metabolism (map01200)

## Functional classification
  Enzymes > 1. Oxidoreductases > 1.17  Acting on CH or CH2 groups > 1.17.1  With NAD+ or NADP+ as acceptor > 1.17.1.9  this ortholog

Name of this ortholog: formate dehydrogenase
KEGG ortholog K00122
Symbol: FDH
EC: 1.17.1.9

## Genes in model organisms
  Saccharomyces cerevisiae (budding yeast): FDH1
  Arabidopsis thaliana (thale cress): FDH
  Oryza sativa japonica (Japanese rice): P0404G03.8, OsJ_21395

## Cross-references
  GO: 0008863

## References
  Overkamp KM et al. Functional analysis of structural genes for NAD(+)-dependent formate dehydrogenase in Saccharomyces cerevisiae. Yeast 19:509-20 (2002) PMID:11921099
